Kinetic measurements of one enzymatic reaction
Canis familiaris: glucuronosyltransferase (EC 2.4.1.17), UGT2B31 (Q6K1J1). Source: Cloning and characterisation of the first drug-metabolising canine UDP-glucuronosyltransferase of the 2B subfamily (PMID 12694866).
  - forward direction; tissue liver; rate law Michaelis-Menten; recombinant; pH 7.4, 37 °C; Vmax/Km(Morphine) 1.667e-08 l g^-1 s^-1, Vmax 1.533e-11 to 2e-11 mol s^-1 g^-1, concentration(Morphine) 0 to 0.0005 M, concentration(UDPglucuronate) 0.002 M, Km(Morphine) 0.00114 to 0.00171 M, concentration(unknown compound) 0.005 to 0.03 mg/ml
Homo sapiens: glucuronosyltransferase (EC 2.4.1.17).
  - forward direction; rate law Michaelis-Menten; pH 7.5, 37 °C; Vmax 4.5e-08 ± 2.167e-09 mol s^-1 g^-1, Km(Morphine) 0.0043 ± 0.00052 M, concentration(unknown compound) 0 to 1 mg/ml, concentration(Morphine) 0.0001 to 0.02 M, concentration(UDPglucuronate) 0.005 M
  - forward direction; rate law Michaelis-Menten; recombinant; pH 7.5, 37 °C; Km(Morphine) 0.00067 ± 4.4e-05 M, Vmax 1.083e-08 ± 1.833e-09 mol s^-1 g^-1, concentration(unknown compound) 0 to 1 mg/ml, concentration(Morphine) 0.0001 to 0.02 M, concentration(UDPglucuronate) 0.005 M
  - forward direction; rate law Michaelis-Menten; recombinant; pH 7.5, 37 °C; concentration(Morphine) 0.0001 to 0.02 M, Vmax 9.5e-08 ± 3.333e-09 mol s^-1 g^-1, concentration(unknown compound) 0 to 1 mg/ml, Km(Morphine) 0.0012 ± 0.00014 M, concentration(UDPglucuronate) 0.005 M
Homo sapiens: glucuronosyltransferase (EC 2.4.1.17). Source: Modulation of UDP-glucuronosyltransferase function by cytochrome P450: evidence for the alteration of UGT2B7-catalyzed glucuronidation of morphine by CYP3A4 (PMID 15611481).
  - forward direction; tissue liver; rate law Michaelis-Menten; pH 7.8, 37 °C; concentration(unknown compound) 1.43 to 2.86 mg/ml, concentration(UDPglucuronate) 0.002 M, Vmax/Km(Morphine) 3.867e-06 l g^-1 s^-1, Vmax 4.567e-09 ± 4e-10 mol s^-1 g^-1, Km(Morphine) 0.00118 ± 0.00021 M, concentration(Morphine) 0 to 0.005 M
  - forward direction; tissue liver; rate law Michaelis-Menten; pH 7.8, 37 °C; Vmax/Km(Morphine) 5.25e-06 l g^-1 s^-1, concentration(UDPglucuronate) 0.002 M, Km(Morphine) 0.0013 ± 0.00012 M, concentration(unknown compound) 1.43 to 2.86 mg/ml, concentration(Morphine) 0 to 0.005 M, Vmax 6.817e-09 ± 2.333e-10 mol s^-1 g^-1
  - forward direction; tissue liver; rate law Michaelis-Menten; pH 7.8, 37 °C; Vmax 7.2e-09 ± 5.333e-10 mol s^-1 g^-1, Vmax/Km(Morphine) 9.467e-06 l g^-1 s^-1, Km(Morphine) 0.00076 ± 0.00018 M, concentration(Morphine) 0 to 0.005 M, concentration(unknown compound) 1.43 to 2.86 mg/ml, concentration(UDPglucuronate) 0.002 M
  - forward direction; tissue liver; rate law Michaelis-Menten; pH 7.8, 37 °C; concentration(unknown compound) 1.43 to 2.86 mg/ml, Vmax 6e-09 ± 2.333e-10 mol s^-1 g^-1, concentration(UDPglucuronate) 0.002 M, Km(Morphine) 0.00117 ± 0.00013 M, Vmax/Km(Morphine) 5.133e-06 l g^-1 s^-1, concentration(Morphine) 0 to 0.005 M
Homo sapiens: glucuronosyltransferase (EC 2.4.1.17), UGT2B7 (P16662). Source: Cloning and characterisation of the first drug-metabolising canine UDP-glucuronosyltransferase of the 2B subfamily (PMID 12694866).
  - forward direction; tissue liver; rate law Michaelis-Menten; recombinant; pH 7.4, 37 °C; concentration(unknown compound) 0.005 to 0.03 mg/ml, concentration(UDPglucuronate) 0.002 M, Km(Morphine) 0.00093 to 0.00137 M, Vmax/Km(Morphine) 1.833e-06 to 2.833e-06 l g^-1 s^-1, concentration(Morphine) 0 to 0.0005 M, Vmax 1.65e-09 to 3.867e-09 mol s^-1 g^-1
Homo sapiens: glucuronosyltransferase (EC 2.4.1.17), UGT2B7 (P16662). Source: Evaluation of 3'-azido-3'-deoxythymidine, morphine, and codeine as probe substrates for UDP-glucuronosyltransferase 2B7 (UGT2B7) in human liver microsomes: specificity and influence of the UGT2B7*2 polymorphism (PMID 12920168).
  - forward direction; tissue liver; rate law Michaelis-Menten; recombinant; pH 7.5, 37 °C; Km(Morphine) 0.0011 ± 0.00015 M, concentration(Morphine) 0.0001 to 0.02 M, Vmax 2.167e-07 ± 8.333e-09 mol s^-1 g^-1, concentration(unknown compound) 0 to 1 mg/ml, concentration(UDPglucuronate) 0.005 M
Homo sapiens: glucuronosyltransferase (EC 2.4.1.17), UGT2B7 (P16662). Source: Modulation of UDP-glucuronosyltransferase function by cytochrome P450: evidence for the alteration of UGT2B7-catalyzed glucuronidation of morphine by CYP3A4 (PMID 15611481).
  - forward direction; tissue liver; rate law Michaelis-Menten; recombinant; pH 7.8, 37 °C; Km(Morphine) 0.00038 ± 0.00012 M, Vmax 1.415e-10 ± 3.333e-12 mol s^-1 g^-1, concentration(unknown compound) 2.14 to 2.86 mg/ml, Vmax/Km(Morphine) 3.717e-07 l g^-1 s^-1, concentration(UDPglucuronate) 0.002 M, concentration(Morphine) 0 to 0.02 M
  - forward direction; tissue liver; rate law Michaelis-Menten; recombinant; pH 7.8, 37 °C; Vmax 1.205e-10 ± 6.833e-12 mol s^-1 g^-1, concentration(unknown compound) 2.14 to 2.86 mg/ml, concentration(Morphine) 0 to 0.02 M, Km(Morphine) 0.00371 ± 0.00068 M, Vmax/Km(Morphine) 3.167e-08 l g^-1 s^-1, concentration(UDPglucuronate) 0.002 M
  - forward direction; tissue liver; rate law Michaelis-Menten; recombinant; pH 7.8, 37 °C; concentration(Morphine) 0 to 0.02 M, concentration(unknown compound) 2.14 to 2.86 mg/ml, Vmax/Km(Morphine) 1.817e-07 l g^-1 s^-1, Vmax 8.7e-11 ± 2.833e-12 mol s^-1 g^-1, Km(Morphine) 0.00048 ± 0.00014 M, concentration(UDPglucuronate) 0.002 M
  - forward direction; tissue liver; rate law Michaelis-Menten; recombinant; pH 7.8, 37 °C; Km(Morphine) 0.0002 ± 0.00012 M, Vmax 7.383e-11 ± 2.667e-12 mol s^-1 g^-1, concentration(UDPglucuronate) 0.002 M, Vmax/Km(Morphine) 3.7e-07 l g^-1 s^-1, concentration(Morphine) 0 to 0.02 M, concentration(unknown compound) 2.14 to 2.86 mg/ml

Reaction: UDPglucuronate + Morphine <-> UDP + Morphine-3-glucuronide (SABIO-RK)